Organism: Homo sapiens

Receptors in cell-cell communication lists:
RXFP2 (Relaxin receptor 2): listed by Baccin 2019 (via LIANA), CellChatDB (via LIANA), CellChatDB v2, CellPhoneDB (via LIANA), CellPhoneDB v5, CellTalkDB, Cellinker (via LIANA), ConnectomeDB2025, EMBRACE (via LIANA), Guide to Pharmacology (via LIANA), HPMR (via LIANA), LIANA consensus, LRdb, NicheNet v1, NicheNet v2, OmniPath ligrecextra, Pavlicev 2017, Qiao 2014, Ramilowski 2015, connectomeDB2020, iTALK; RLN signalling; secreted signaling; KEGG: hsa04080; Signaling by Insulin-like precursor; ligand-receptor; secreted ligand; literature supported; stimulation; PMID 12114498, 15649866, 20560146, 16411781, 25761609, 22973049, 18434306
RXFP1 (Relaxin receptor 1): listed by CellChatDB (via LIANA), CellChatDB v2, CellPhoneDB (via LIANA), CellTalkDB, Cellinker (via LIANA), ConnectomeDB2025, LIANA consensus, NicheNet v1, NicheNet v2, OmniPath ligrecextra; RLN signalling; secreted signaling; KEGG: hsa04080; inferred from the human pair; predicted; stimulation; PMID 32103204, 16411781, 25761609, 23303914
ADCYAP1R1 (Pituitary adenylate cyclase-activating polypeptide type I receptor): listed by CellTalkDB, LIANA consensus, LRdb, NicheNet v1, NicheNet v2, OmniPath ligrecextra; predicted; PMID 32196115
ADRB2 (Beta-2 adrenergic receptor): listed by CellTalkDB, LIANA consensus, LRdb, NicheNet v1, NicheNet v2, OmniPath ligrecextra; predicted; PMID 32196115
ADRB3 (Beta-3 adrenergic receptor): listed by CellTalkDB, LIANA consensus, LRdb, NicheNet v1, NicheNet v2, OmniPath ligrecextra; predicted; PMID 32196115
GPR20 (G protein-coupled receptor 20): listed by CellTalkDB, LIANA consensus, LRdb, NicheNet v1, NicheNet v2, OmniPath ligrecextra; predicted; PMID 32196115
GPR84 (G protein-coupled receptor 84): listed by CellTalkDB, LIANA consensus, LRdb, NicheNet v1, NicheNet v2, OmniPath ligrecextra; predicted; PMID 32196115
PTH1R (Parathyroid hormone/parathyroid hormone-related peptide receptor): listed by CellTalkDB, LIANA consensus, LRdb, NicheNet v1, NicheNet v2, OmniPath ligrecextra; predicted; PMID 32196115
RAMP2 (Receptor activity-modifying protein 2): listed by CellTalkDB, LIANA consensus, LRdb, NicheNet v1, NicheNet v2, OmniPath ligrecextra; predicted; PMID 32196115
RAMP3 (Receptor activity-modifying protein 3): listed by CellTalkDB, LIANA consensus, LRdb, NicheNet v1, NicheNet v2, OmniPath ligrecextra; predicted; PMID 32196115
TSHR (Thyrotropin receptor): listed by CellTalkDB, LIANA consensus, LRdb, NicheNet v1, NicheNet v2, OmniPath ligrecextra; predicted; PMID 32196115
VIPR1 (Vasoactive intestinal polypeptide receptor 1): listed by CellTalkDB, LIANA consensus, LRdb, NicheNet v1, NicheNet v2, OmniPath ligrecextra; predicted; PMID 32196115
RXFP3 (Relaxin-3 receptor 1): listed by CellChatDB (via LIANA), CellChatDB v2, ConnectomeDB2025, LIANA consensus, OmniPath ligrecextra; RLN signalling; secreted signaling; KEGG: hsa04080; PMID 16411781
RXFP4 (Relaxin-3 receptor 2): listed by CellChatDB (via LIANA), CellChatDB v2, LIANA consensus, OmniPath ligrecextra; RLN signalling; secreted signaling; KEGG: hsa04080
ADORA2A (Adenosine receptor A2a): listed by NicheNet v1; predicted
ADORA2B (Adenosine receptor A2b): listed by NicheNet v1; predicted
ADRB1 (Beta-1 adrenergic receptor): listed by NicheNet v1; predicted
ALK (ALK tyrosine kinase receptor): listed by NicheNet v1; predicted
AVPR2 (Vasopressin V2 receptor): listed by NicheNet v1; predicted
CALCR (Calcitonin receptor): listed by NicheNet v1; predicted
CALCRL (Calcitonin gene-related peptide type 1 receptor): listed by NicheNet v1; predicted
CRHR1 (Corticotropin-releasing hormone receptor 1): listed by NicheNet v1; predicted
CRHR2 (Corticotropin-releasing hormone receptor 2): listed by NicheNet v1; predicted
DRD1 (Dopamine receptor D1): listed by NicheNet v1; predicted
DRD5 (Dopamine receptor D5): listed by NicheNet v1; predicted
FSHR (Follicle-stimulating hormone receptor): listed by NicheNet v1; predicted
GCGR (Glucagon receptor): listed by NicheNet v1; predicted
GHRHR (Growth hormone-releasing hormone receptor): listed by NicheNet v1; predicted
GIPR (Gastric inhibitory polypeptide receptor): listed by NicheNet v1; predicted
GLP1R (Glucagon-like peptide 1 receptor): listed by NicheNet v1; predicted
GLP2R (Glucagon-like peptide 2 receptor): listed by NicheNet v1; predicted
GPBAR1 (G protein-coupled bile acid receptor 1): listed by NicheNet v1; predicted
GPR15 (G protein-coupled receptor 15): listed by NicheNet v1; predicted
GPR150 (Probable G protein-coupled receptor 150): listed by NicheNet v1; predicted
GPR176 (G protein-coupled receptor 176): listed by NicheNet v1; predicted
GPR25 (C-X-C chemokine receptor GPR25): listed by NicheNet v1; predicted
GPR27 (Probable G protein-coupled receptor 27): listed by NicheNet v1; predicted
GPR45 (Probable G protein-coupled receptor 45): listed by NicheNet v1; predicted
GPR83 (G protein-coupled receptor 83): listed by NicheNet v1; predicted
HRH2 (Histamine H2 receptor): listed by NicheNet v1; predicted
HTR4 (5-hydroxytryptamine receptor 4): listed by NicheNet v1; predicted
HTR6 (5-hydroxytryptamine receptor 6): listed by NicheNet v1; predicted
HTR7 (5-hydroxytryptamine receptor 7): listed by NicheNet v1; predicted
LEPR (Leptin receptor): listed by NicheNet v1; predicted
LHCGR (Lutropin-choriogonadotropic hormone receptor): listed by NicheNet v1; predicted
MC1R (Melanocyte-stimulating hormone receptor): listed by NicheNet v1; predicted
MC2R (Adrenocorticotropic hormone receptor): listed by NicheNet v1; predicted
MC3R (Melanocortin receptor 3): listed by NicheNet v1; predicted
MC4R (Melanocortin receptor 4): listed by NicheNet v1; predicted
MC5R (Melanocortin receptor 5): listed by NicheNet v1; predicted
NPSR1 (Neuropeptide S receptor): listed by NicheNet v1; predicted
PTGDR (Prostaglandin D2 receptor): listed by NicheNet v1; predicted
PTGER2 (Prostaglandin E2 receptor EP2 subtype): listed by NicheNet v1; predicted
PTGER4 (Prostaglandin E2 receptor EP4 subtype): listed by NicheNet v1; predicted
PTGIR (Prostacyclin receptor): listed by NicheNet v1; predicted
PTH2R (Parathyroid hormone 2 receptor): listed by NicheNet v1; predicted
RAMP1 (Receptor activity-modifying protein 1): listed by NicheNet v1; predicted
SCTR (Secretin receptor): listed by NicheNet v1; predicted
TAAR1 (Trace amine-associated receptor 1): listed by NicheNet v1; predicted
VIPR2 (Vasoactive intestinal polypeptide receptor 2): listed by NicheNet v1; predicted

Ligand: INSL3
Protein name: Insulin-like 3